MNXR175233: phospho-beta-galactosidase

Reaction: alpha-D-galactose 6-phosphate + Alcohols = 6-Phospho-b-D-galactosides + H2O
Not balanced or not checked.
Compounds:
- alpha-D-galactose 6-phosphate (MNXM1103987; chebi:47944), C6H13O9P, charge 0, SMILES O=P(O)(O)OC[C@H]1O[C@H](O)[C@H](O)[C@@H](O)[C@H]1O
- Alcohols (MNXM491162; seedM:cpd22318), HO*, charge 0, SMILES [*]O[H]
- 6-Phospho-b-D-galactosides (MNXM489159; seedM:cpd22188), C6H10O9P*, charge -2, SMILES [*]O[C@@H]1O[C@H](COP(=O)([O-])[O-])[C@H](O)[C@H](O)[C@H]1O
- H2O (WATER; mnx:WATER), H2O, charge 0, SMILES [H]O[H]
EC numbers: 3.2.1.85 (6-phospho-beta-galactosidase)

The same reaction in each source database:
- ModelSEED rxn18993 (phospho-beta-galactosidase; 6-PHOSPHO-BETA-GALACTOSIDASE-RXN.c; 6-phospho-beta-D-galactosidase; 6-phospho-beta-D-galactoside 6-phosphogalactohydrolase; 6-phospho-beta-galactosidase; beta-D-phosphogalactoside galactohydrolase; phospho-beta-D-galactosidase): H2O + 6-Phospho-b-D-galactosides = 6-Phospho-D-galactose + Alcohols
